Wfdc21 (MGI:MGI:1913357)
Organism: Mus musculus
Type: Gene Ontology causal activity model

Annotated activities:
- Wfdc21 has enzyme activator activity [PMID 18492766]
- Wfdc21 acts causally upstream of or within response to lipopolysaccharide (occurs in adipocyte) [PMID 18492766]
- Wfdc21 acts causally upstream of or within response to tumor necrosis factor [PMID 18492766]
- Wfdc21 acts causally upstream of or within white fat cell differentiation (results in acquisition of features of adipocyte) [PMID 18492766]
Other statements:
- Wfdc21 (located in extracellular region) [PMID 18492766]